Candidate Homo sapiens genes, from OCR of the figure and alias matching: G6PD, EDA, GAPDH

Caption: The Embden–Meyerhof–Parnas (EMP, left) and Entner–Doudoroff (ED, right) pathways. The EMP pathway involves ten enzymes and oxidises one molecule of glucose into two molecules of pyruvate, thus yielding net two molecules of adenosine triphosphate (ATP) and two molecules of reduced nicotinamide adenine dinucleotide (NADH). The classical ED pathway in bacteria replaces four EMP enzymes (phosphoglucose isomerase, PGI; 6‐phosphofructokinase, PFK; fructose‐bisphosphate aldolase, FBA; and triosephosphate isomerase, TPI) with alternative enzymes (glucose‐6‐phosphate dehydrogenase, G6PD or Zwf; 6‐phosphogluconolactonase, PGL; 6‐phosphogluconate dehydratase, Edd; and 2‐keto‐3‐deoxy‐6‐phosphogluconate aldolase, Eda). The ED pathway oxidises one molecule of glucose to two molecules of pyruvate, yielding one molecule each of ATP, NADH and NADPH
Paper: The return of metabolism: biochemistry and physiology of glycolysis. Nana‐Maria Grüning, et al. Biol Rev Camb Philos Soc. 2025 Nov 30;101(2). PMC12965863, F1
Pathway figure: Embden–Meyerhof–Parnas (EMP, left) and Entner–Doudoroff (ED, right) pathways
